Possible Homo sapiens genes, matched automatically to the figure's text: IL21R, STAT1, STAT3, PAX5, BCL6
Possible Mus musculus genes, matched automatically to the figure's text: Il21r, Stat1, Stat3, Pax5, Bcl6

Caption: Proposed working model for IL-21-induced B cell differentiation and IgA-producing plasma cells in porcine Peyer's patches. IL-21 binds to the IL-21R on B cells, promotes the proliferation and inhibits the apoptosis. IL-21 increased IgA CSR, through the phosphorylation of JAK1, STAT1, and STAT3 leading to the production of IgA+ B cells. Additionally, IL-21 promoted the differentiation of plasma cells, characterized by increased expression of BLIMP1 and IRF4 and decreased expression of PAX5 and BCL6. Thus, IgA was robustly produced by the IgA-secreting B cells in porcine Peyer's patches.
Paper: Interleukin (IL)-21 Promotes the Differentiation of IgA-Producing Plasma Cells in Porcine Peyer's Patches via the JAK-STAT Signaling Pathway. Guo Liu, et al. Front Immunol. 2020;11:1303. PMC7324671, F7
Pathway figure: Proposed working model for IL-21-induced B cell differentiation and IgA-producing plasma cells in porcine Peyer's patches
